Organism: Mus musculus
Source: iPTMnet
Note: the organism is that of the substrates

Substrates (phosphorylation sites) (1):
- Pkm (pyruvate kinase, muscle): T454 (RLIMS-P); PMID 24142698

Enzyme: Pim2
